MEC3 (SGD:S000004279)
Organism: Saccharomyces cerevisiae S288C
Type: Gene Ontology causal activity model

Annotated activities:
- MEC3 has DNA binding [PMID 10915872]
- MEC3 acts in subtelomeric heterochromatin formation [PMID 9988274]
- MEC3 acts in telomere maintenance via recombination [PMID 17202155]
- MEC3 acts in DNA damage checkpoint signaling [PMID 9725831]
Other statements:
- MEC3 (part of checkpoint clamp complex) [PMID 12604797]